Text mining of the figure suggests these Caenorhabditis elegans genes: sod-3, clc-3, sod-1, sod-2, hsf-1
Text mining of the figure suggests these Homo sapiens genes: SOD3, SOD1, PRX, CAT, SOD2, TF, HSF1, PTEN, SRC
Text mining of the figure suggests these Mus musculus genes: Sod3, Sod1, Prx, Cat, Sod2, Hsf1, Pten, Src, ap, Apk, 1T

Caption: SOD-dependent ROS signaling in mammalian cells. In aerobic organisms, many processes produce O2•-, including cytosolic xanthine oxidase (OX), the cytochrome P450-monooxygenases (CYP) in the ER, the mitochondrial ETC, and NADPH oxidase (NOX). NOX is a membrane-bound enzyme complex that can be found in the plasma membrane as well as within intracellular membrane structures or vesicles (). O2•- produced by the plasma membrane–bound NOX (e.g., NOX2) can act both intra- and extracellularly. H2O2 produced by SOD3 outside the cell can transverse into the cell interior in part through aquaporin channels to initiate intracellular signaling, whereas O2•- could influx through the chloride channel-3 (). The intracellular NOX complexes produce ROS in the lumen of a vesicular compartment, where ROS acts locally or from which it enters the cytosol (). H2O2 has been implicated in ROS signaling through oxidative modification of critical redox-sensitive cysteines in signaling proteins. The relatively well-recognized targets of ROS signaling include protein phosphatases (PTPs), nonreceptor protein tyrosine kinases (PTKs), protein kinase C (PKC), mitogen-activated protein kinases (MAPKs), and transcriptional factors (TFs). The signaling function of O2•- is yet largely uncharacterized. In C. elegans, it was shown that mitochondrial ROS act by signaling in part through the intrinsic apoptotic pathway, likely via H2O2, triggering processes that promote longevity (). Compartmentalization of different forms of SOD provides an important mechanism for fine spatial control of ROS homeostasis and signaling, whose exact significance remains to be understood. CAT, catalase; GPX, glutathione peroxidase.
Paper: Superoxide dismutases: Dual roles in controlling ROS damage and regulating ROS signaling. Ying Wang, et al. J Cell Biol. 2018 Jun 4;217(6):1915-1928. PMC5987716, F2
Pathway figure: SOD-dependent ROS signaling in mammalian cells
